Candidate Homo sapiens genes, from OCR of the figure and alias matching: SMN1, TLR3, IRF1, IFNA1, IFNA2, IFNA4, IFNA5, IFNA7, IFNA8, IFNA17, IFNA6, IFNA10, IFNA13, IFNA14, IFNA16, IFNA21

Caption: A proposed model underlying the TLR3/IRF1 signaling pathway. TLR3/IRF1 signaling regulates type III interferon production and antiviral activity in intestinal epithelial cells upon enterovirus infection. Upon infection by enterovirus in human or murine intestine tissues, intestinal epithelial cells are the first line of defense against virus infection. Viral dsRNA is recognized by TLR3 to trigger signaling events, and then TLR3-IRF1 signaling is activated. The IRF1 is translocated into the nucleus to induce the differential accumulation of type III interferon production, resulting in the activation of the innate immune antiviral response in intestinal epithelial cells.
Paper: The TLR3/IRF1/Type III IFN Axis Facilitates Antiviral Responses against Enterovirus Infections in the Intestine. Rui Su, et al. mBio. 2020 Nov-Dec;11(6):e02540-20. PMC7683398, F9
Pathway figure: Proposed model underlying the TLR3/IRF1 signaling pathway
